Angiotensin-Converting Enzyme Inhibitors
Macaca fascicularis, Comparative Toxicogenomics Database, MeSH D000806

Effects on cell and tissue processes:
- Angiotensin-Converting Enzyme Inhibitors promotes the reaction [ditekiren results in decreased regulation of blood pressure], in Cardiovascular System (PMID 1893613)
